Type: protein
Organism: Homo sapiens

Targets:
1. [this protein] is a component of TRAPP III complex, TRAPPC2 variant (complex). PMID 27066478
2. [this protein] is a component of TRAPP III complex, TRAPPC2B variant (complex). PMID 27066478

Regulator: TRAPPC5
Identifier: Q8IUR0
Protein name: Trafficking protein particle complex subunit 5